Organism: Homo sapiens
Category: Metabolite Pathway / Drug Action

Description
Epirubicin is an anthracycline topoisomerase II inhibitor used an adjuvant to treating axillary node metastases in patients who have undergone surgical resection of primary breast cancer. It inhibits cellular reproduction by interfering with DNA replication. Also, it may contribute to the induction of apoptosis by increasing the oxidative stress of the cell through the generation of reactive oxygen species and free radicals. Epirubicin carries significant toxicities including cytopenias, hepatotoxicity, and extravasation reactions. Like other anthracyclines, daunorubicin exhibits cardiotoxicity that is in proportion to the cumulative dose of the drug. Epirubicin acts by forming many complexes with DNA, by intercalation between base pairs, and it inhibits topoisomerase II (2-alpha and 2-beta) activity by stabilizing the DNA-topoisomerase II complex, preventing the religation portion of the ligation-religation reaction that topoisomerase II normally catalyzes. By doing this, the cell will not be able to continue its replication and will die through apoptosis.

Proteins
Multidrug resistance-associated protein 1 (ABCC1, P33527)

Compounds and other labels in the diagram
Apoptosis; Epirubicin; Inhibition

References
PMID 29126136, PMID 6342772, PMID 2216725, PMID 10489446, PMID 14728934, PMID 16234514, PMID 17639997, PMID 2845399, PMID 8393377, PMID 9795238, PMID 11278867, PMID 15208328, PMID 17050692

Pathway: Epirubicin Action Pathway (SMP0126902)